SynGO synapse annotation of Pacsin2
Organism: Mus musculus
Type: Gene Ontology causal activity model
Rationale: Fig.5: "PACSIN2 is required for the expression of cerebellar LTD" - "We found that the delivery of a depolarization stimulus paired with a pulse of glutamate failed to induce LTD in PACSIN2 knockout Purkinje cells (107 ± 7.5% of baseline at t = 17.5 min and 117 ± 8.6% of baseline at t = 40 min, n = 7) (Fig. 5B), resembling the phenotype seen in PICK1 knockout neurons (8).". Experimental description: - "We then measured LTD evoked by glutamate/depolarization pairing in dissociated cerebellar cultures derived from PACSIN2 knockout mice "
Gene products: Pacsin2

Annotated activities:
1. activity of Pacsin2 [cell-based assay, knockout, patch-clamp recording: PMID 23918399]
   part of: modulation of chemical synaptic transmission (occurs in glutamatergic synapse (part of cerebellum)) [PMID 23918399]